Relations of Homo sapiens SPANXN1 in Comparative Toxicogenomics Database, through Pathway Commons
Gene-to-gene relations here were derived automatically, often by joining two papers through a shared chemical. They need not mean that one gene acts on the other.

SPANXN1 is affected by CGP 52608 [PMID 28238834]; Copper [PMID 24690739]; benzo[a]pyrene [PMID 27901495]; disulfiram [PMID 24690739]; methylisothiazolinone [PMID 31629900]; valproic acid [PMID 29154799].
SPANXN1 is in a complex with RORA.